Pathway: chlorophyll biosynthesis (light-independent)
Organism: Spinulum annotinum (Stiff clubmoss) (Lycopodium annotinum)

Class: Porphyrin-containing compound metabolism

Member: Light-independent protochlorophyllide reductase subunit B, gene chlB, UniProt P37847, EC 1.3.7.7
  chlorophyllide a + oxidized 2[4Fe-4S]-[ferredoxin] + 2 ADP + 2 phosphate = protochlorophyllide a + reduced 2[4Fe-4S]-[ferredoxin] + 2 ATP + 2 H2O [RHEA:28202]
  Cofactors: [4Fe-4S] cluster
  Location: Plastid, chloroplast
